Organism: Mus musculus

Ligands in cell-cell communication lists:
- Enho (Adropin): listed by CellChatDB v2, ConnectomeDB2025, LIANA mouse consensus; ENHO signalling; secreted signaling; PMID 28476646

Receptor: Gpr19
Protein name: Probable G protein-coupled receptor 19